Pathway figure: Biosynthetic Pathway from 1,3,6,8-Tetrahydroxynaphthalene (1) to Napyradiomycin B1 (3)
Paper: Total Enzyme Syntheses of Napyradiomycins A1 and B1. Shaun M. K. McKinnie, et al. J Am Chem Soc. 2018 Dec 26;140(51):17840-17845. PMC6491662, S1
